Negative regulation of heterotrimeric GPCR signaling pathway (through G alpha s) ( GPCR signaling (cholera toxin) )
Source: INOH, through Pathway Commons. Organism: Homo sapiens.
Genes (12): ADCY1, ADCY10, ADCY2, ADCY3, ADCY4, ADCY5, ADCY6, ADCY7, ADCY8, ADCY9, GNAI1, GNAI2
Pathway Commons derived these pairs by rule from the database's reactions. Any PMIDs belong to those reactions, and may not test the pair. Where INOH names a whole class, such as kinases, every member is listed, tested or not.

Network:
Found in complexes with one another: ADCY1, GNAI1.
Found in complexes with one another: ADCY10, GNAI1.
Found in complexes with one another: ADCY2, GNAI1.
Found in complexes with one another: ADCY3, GNAI1.
Found in complexes with one another: ADCY4, GNAI1.
Found in complexes with one another: ADCY5, GNAI1.
Found in complexes with one another: ADCY6, GNAI1.
Found in complexes with one another: ADCY7, GNAI1.
Found in complexes with one another: ADCY8, GNAI1.
Found in complexes with one another: ADCY9, GNAI1.
Found in complexes with one another: ADCY1, GNAI2.
Found in complexes with one another: ADCY10, GNAI2.
Found in complexes with one another: ADCY2, GNAI2.
Found in complexes with one another: ADCY3, GNAI2.
Found in complexes with one another: ADCY4, GNAI2.
Found in complexes with one another: ADCY5, GNAI2.
Found in complexes with one another: ADCY6, GNAI2.
Found in complexes with one another: ADCY7, GNAI2.
Found in complexes with one another: ADCY8, GNAI2.
Found in complexes with one another: ADCY9, GNAI2.